MNXR205311: reaction in the MetaNetX namespace

Reaction: 5Beta-Cholestan-3Alpha,7Alpha,12Alpha,24(S),27-Pentol + NADP(+) + H2O = 5Beta-Cholestan-3Alpha,7Alpha,12Alpha,24(S)-Tetrol + H(+) + O2 + NADPH
Mass and charge balanced.

The same reaction in each source database:
- VMH HMR_1746: O2 + h + Nicotinamide adenine dinucleotide phosphate - reduced + 5Beta-Cholestan-3Alpha,7Alpha,12Alpha,24(S)-Tetrol => Water + Nicotinamide adenine dinucleotide phosphate + 5Beta-Cholestan-3Alpha,7Alpha,12Alpha,24(S),27-Pentol
